Pathway figure: Tetrahydrouridine Inhibits Cell Proliferation through Cell Cycle Regulation Regardless of Cytidine Deaminase Expression Levels
Paper: Tetrahydrouridine Inhibits Cell Proliferation through Cell Cycle Regulation Regardless of Cytidine Deaminase Expression Levels. Naotake Funamizu, et al. PLoS One. 2012;7(5):e37424. PMC3353937, F3
Possible Homo sapiens genes, matched automatically to the figure's text: DCK, CUX1, CDA

Caption: Gemcitabine (2′,2′-difluorodeoxycytidine, dFdC) is taken in DNA through the active diphosphate (dFdCDP) and triphosphate (dFdCTP) by deoxycytidine kinase (dCK). dFdCTP can inhibit ribonucleotide reductase (RR). On the contrary, Cytidine deaminase (CDA) inactivates dFdC to 2′,2′-difluorodeoxyuridine (dFdU) by deamination. Tetrahydrouridine (THU) prevents dFdC from being inactivated by binding CDA directly. THU also leads to the potential for cell growth inhibition.
